alpha-D-Glcl-(1->4)-beta-D-Gal-(1->3)-alpha-D-GalNAc-diphospho-ditrans,octacis-undecaprenol (cpd47391) in ModelSEED biochemistry

formula C75H123NO22P2, charge -2, mass 1452.738; SMILES CC(=O)N[C@H]1[C@@H](OP(=O)([O-])OP(=O)([O-])OC/C=C(/C)CC/C=C(/C)CC/C=C(/C)CC/C=C(/C)CC/C=C(/C)CC/C=C(/C)CC/C=C(/C)CC/C=C(/C)CC/C=C(\C)CC/C=C(\C)CCC=C(C)C)O[C@H](CO)[C@H](O)[C@@H]1O[C@@H]1O[C@H](CO)[C@H](O[C@H]2O[C@H](CO)[C@@H](O)[C@H](O)[C@H]2O)[C@H](O)[C@H]1O; InChIKey PGOLTABEHJUOKW-YDFAHTDFSA-L

Synonyms: alpha-D-glucopyranosyl-(1->4)-beta-D-galactosyl-(1->3)-N-acetyl-alpha-D-galactosaminyl-diphospho-ditrans,octacis-undecaprenol

MetaCyc CPD-24105

Formed in:
- UDP-glucose + beta-D-Gal-(1->3)-alpha-D-GalNAc-diphospho-ditrans,octacis-undecaprenol <=> UDP + H+ + alpha-D-Glcl-(1->4)-beta-D-Gal-(1->3)-alpha-D-GalNAc-diphospho-ditrans,octacis-undecaprenol (rxn57056)
Consumed in:
- dTDP-rhamnose + alpha-D-Glcl-(1->4)-beta-D-Gal-(1->3)-alpha-D-GalNAc-diphospho-ditrans,octacis-undecaprenol <=> H+ + dTDP + alpha-L-Rha-(1->4)-alpha-D-Glc-(1->4)-beta-D-Gal-(1->3)-GalNAc-PP-Und (rxn58811)